Caption: Schematic representation of components of the PI3K/AKT pathway (PI3K, Akt and mTOR) targeted by small molecule inhibitors.
Paper: Targeting RTK Signaling Pathways in Cancer. Tarik Regad. Cancers (Basel). 2015 Sep;7(3):1758-1784. PMC4586793, F4
Pathway figure: Components of the PI3K/AKT pathway (PI3K, Akt and mTOR) targeted by small molecule inhibitors
